MNXR133322: haloalkane dehalogenase

Reaction: compound 0050183 (MNXM165478) + H2O (WATER) = H(+) (MNXM1) + 1-propanol (MNXM6396) + chloride (MNXM735978)
Mass and charge balanced.
EC numbers: 3.8.1.5 (haloalkane dehalogenase)

The same reaction in each source database:
- SABIO-RK 7251: H2O + 1-Chloropropane = Cl- + 1-Propanol
